Caption: Schematic model for the enhanced reprogramming of human somatic cells by LIN28, NANOG and iDOT1L. Proposed model: the enhanced human somatic cell reprogramming by NANOG and LIN28 involves their synergy in activation of LIN41, which is a target of LIN28/Let-7 pathway. LIN41 can replace LIN28 to synergize with NANOG, achieving the same amplification of reprogramming efficiency as the NANOG and LIN28 combination. This synergy can be further enhanced with the inhibition of H3K79 methyltransferase DOT1L. The strong stimulation of MET and activation of the canonical WNT signaling pathway contribute to the massive colony formation in the optimized reprogramming system. For the WNT pathway, despite its positive role in promoting colony formation, hyperactivation of WNT triggers the differentiation of the emerging presumptive colonies. Hence, inhibition of the WNT pathway by IWR1 at late stage of reprogramming can promote the maturation of the emerging colony, without compromising the induced iPSC colony numbers. A thicker line within the graph indicates a stronger stimulation or inhibition compared with a thinner line toward the same biological effect.
Paper: NANOG and LIN28 dramatically improve human cell reprogramming by modulating LIN41 and canonical WNT activities. Ling Wang, et al. Biol Open. 2019 Dec 15;8(12):bio047225. PMC6918770, F7
Pathway figure: Schematic model for the enhanced reprogramming of human somatic cells by LIN28, NANOG and iDOT1L
